Candidate Homo sapiens genes, from OCR of the figure and alias matching: MAVS, TBK1, TANK, IRF3

Caption: Schematic illustration of HSP27 as a molecular chaperone that stabilizes melanoma differentiation-associated gene 5 (MDA5) expression and positively regulates the type I IFN signaling pathway triggered by encephalomyocarditis virus (EMCV).
Paper: HSP27 Protein Dampens Encephalomyocarditis Virus Replication by Stabilizing Melanoma Differentiation-Associated Gene 5. Xiangrong Li, et al. Front Microbiol. 2021;12:788870. PMC8664592, F8
Pathway figure: HSP27 Protein Dampens Encephalomyocarditis Virus Replication by Stabilizing Melanoma Differentiation-Associated Gene 5
